# DNA helicase MCM9 (gene MCM9, UniProt Q9NXL9, HMDBP11821, locus 6q22.31); also called hMCM9, Mini-chromosome maintenance deficient domain-containing protein 1, Minichromosome maintenance 9

Organism: Homo sapiens
EC: 5.6.2.4
Specific function: Component of the MCM8-MCM9 complex, a complex involved in homologous recombination repair following DNA interstrand cross-links and plays a key role during gametogenesis. The MCM8-MCM9 complex probably acts as a hexameric helicase downstream of the Fanconi anemia proteins BRCA2 and RAD51 and is required to process aberrant forks into homologous recombination substrates and to orchestrate homologous recombination with resection, fork stabilization and fork restart.

## Associated metabolites
Adenosine triphosphate; Water; ADP; Phosphate

## Gene Ontology
Biological process: DNA replication; double-strand break repair via homologous recombination; female gamete generation
Cellular component: nucleus; MCM8-MCM9 complex
Molecular function: ATP binding; DNA binding; helicase activity